Pathway: GMP biosynthesis
Organism: Pseudomonas syringae pv. syringae (strain B728a)

Class: Purine metabolism

Sub-pathway: GMP from XMP (L-Gln route)
Step 1 of 1: GMP synthase [glutamine-hydrolyzing], gene guaA (Psyr_1262), UniProt Q4ZX09, EC 6.3.5.2
  XMP + L-glutamine + ATP + H2O = GMP + L-glutamate + AMP + diphosphate + 2 H(+) [RHEA:11680]
  Function: Catalyzes the synthesis of GMP from XMP.
  Evidence for the pathway: by sequence model
